A transcriptional activator is part of an SCF ubiquitin ligase to control degradation of its co-factors
A transcriptional activator is part of an SCF ubiquitin ligase to control degradation of its co-factors. Ikram Ouni, et al. Mol Cell. ;40(6):954-964. PMC3026289, F7

(A) The transcriptional activator Met4 functions as a substrate recruitment component in the SCFMet30/Met4 ubiquitin ligase to regulate ubiquitylation and degradation of its own DNA-binding co-factors (DCFs).(B) During repression Met4 recruits its co-factors to SCFMet30 for ubiquitylation and degradation. Met4 itself is inactivated as a transcription factor by a regulatory ubiquitin chain. Co-factors not bound to Met4 are degraded by a second degradation pathway. Stress conditions lead to inactivation of SCFMet30 and result in selective formation of productive Met4 transcription factor complexes. This is achieved because inhibition of SCFMet30 prevents both Met4 polyubiquitylation and degradation of Met4-bound cofactors. Note that degradation of co-factors not bound to Met4 is constitutive.

Text mining of the figure suggests these Homo sapiens genes: RBPJ, SKP1, RBX1
